Pathway figure: TLR/IL-1R signalling pathways
Paper: Targeting TLR/IL-1R Signalling in Human Diseases. Maria Loiarro, et al. Mediators Inflamm. 2010;2010:674363. PMC2852602, F2
Possible Homo sapiens genes, matched automatically to the figure's text: TLR2, TLR5, TLR6, TLR4, CD36, TIRAP, MYD88, TLR7, TLR3, IRAK2, TLR9, TRAF3, TRAF6, TAB2, IRAK4

Caption: TLR/IL-1R signalling pathways. Once activated by their respective ligands, IL-1R, IL-18R, and TLRs engage with one or more adaptor proteins. These adaptors, namely, MyD88, MAL/TIRAP, TRIF, and TRAM are recruited, in various combinations, to the cytoplasmic domains of the receptors through homophilic interactions between Toll/IL-1 receptor (TIR) domains present in each receptor and each adaptor. TIRAP is required to act as a bridge for MyD88 in TLR2 and TLR4 signalling, while TRIF is used in TLR3 signalling and, in association with TRAM, in TLR4 signalling. In the MyD88-dependent pathway, MyD88 associates with IRAK4, IRAK1 and/or IRAK2. IRAK4 in turn phosphorylates IRAK1 and IRAK2 and promotes their association with TRAF6, which serves as a platform to recruit the kinase TAK1. Once activated, TAK1 activates the IKK complex, composed of IKKα, IKKβ and NEMO (IKKγ), which catalyzes phosphorylation and subsequent degradation of IκB rendering NF-κB (i.e., p50/p65) free to translocate from the cytosol to the nucleus and activate NF-κB-dependent genes. The transcription factor IRF7 is also activated downstream of TLRs 7, 8, and 9, leading to its translocation into the nucleus and to activation of IFNα and IFN-inducible genes. TLR3 and TLR4 both signal through the adaptor TRIF, which interacts with TRAF3 to activate the noncanonical IKKs, TBK1, and IKKε resulting in the dimerization and activation of IRF3, which then translocates into the nucleus activating the transcription of IFNβ and IFN-inducible genes.
